IL17RC (interleukin 17 receptor C)
Signalling relations curated in SPIKE. Organism: Homo sapiens.

- Member of: IL-17R (complex)